Acetyl-CoA biosynthesis in Lactiplantibacillus plantarum (strain ATCC BAA-793 / NCIMB 8826 / WCFS1) (Lactobacillus plantarum)

Class: Metabolic intermediate biosynthesis

Sub-pathway: acetyl-CoA from acetate
Step 1 of 2: Acetate kinase, gene ackA (lp_2242), UniProt Q88V41, EC 2.7.2.1
  acetate + ATP = acetyl phosphate + ADP [RHEA:11352]
  Cofactors: Mg(2+), Mn(2+)
  Location: Cytoplasm
  Function: Catalyzes the formation of acetyl phosphate from acetate and ATP. Can also catalyze the reverse reaction.
  Evidence for the pathway: by sequence model
